Relations of Homo sapiens NUCKS1 in PhosphoSitePlus, through Pathway Commons

NUCKS1 has its phosphorylation controlled by CDK1 [PMID 15302935, 16602700, 16964243, 17924679, 18187866, 18212344 and 60 more]; CDK2 [PMID 15302935, 16602700, 16964243, 17924679, 18187866, 18212344 and 60 more].